Curated chemical-gene interactions, Comparative Toxicogenomics Database (part 11 of 15)
Organism: Homo sapiens

- the compound promotes the reaction [G3BP1 protein binds to UMPS mRNA] (PMID 32406909)
- the compound promotes the reaction [G3BP1 protein binds to UQCC2 mRNA] (PMID 32406909)
- the compound promotes the reaction [G3BP1 protein binds to UQCC4 mRNA] (PMID 32406909)
- the compound promotes the reaction [G3BP1 protein binds to UQCC6 mRNA] (PMID 32406909)
- the compound promotes the reaction [G3BP1 protein binds to UQCR10 mRNA] (PMID 32406909)
- the compound promotes the reaction [G3BP1 protein binds to UQCRB mRNA] (PMID 32406909)
- the compound promotes the reaction [G3BP1 protein binds to UQCRC1 mRNA] (PMID 32406909)
- the compound promotes the reaction [G3BP1 protein binds to UQCRH mRNA] (PMID 32406909)
- the compound promotes the reaction [G3BP1 protein binds to UQCRQ mRNA] (PMID 32406909)
- the compound promotes the reaction [G3BP1 protein binds to UROD mRNA] (PMID 32406909)
- the compound promotes the reaction [G3BP1 protein binds to UTP11 mRNA] (PMID 32406909)
- the compound promotes the reaction [G3BP1 protein binds to UTP15 mRNA] (PMID 32406909)
- the compound promotes the reaction [G3BP1 protein binds to UXT mRNA] (PMID 32406909)
- the compound promotes the reaction [G3BP1 protein binds to VAMP4 mRNA] (PMID 32406909)
- the compound promotes the reaction [G3BP1 protein binds to VAPA mRNA] (PMID 32406909)
- the compound promotes the reaction [G3BP1 protein binds to VAPA protein] (PMID 32406909)
- the compound promotes the reaction [G3BP1 protein binds to VCF2 mRNA] (PMID 32406909)
- the compound promotes the reaction [G3BP1 protein binds to VDAC3 mRNA] (PMID 32406909)
- the compound promotes the reaction [G3BP1 protein binds to VIM protein] (PMID 32406909)
- the compound promotes the reaction [G3BP1 protein binds to VMA22 mRNA] (PMID 32406909)
- the compound promotes the reaction [G3BP1 protein binds to VPS29 mRNA] (PMID 32406909)
- the compound promotes the reaction [G3BP1 protein binds to VTA1 mRNA] (PMID 32406909)
- the compound promotes the reaction [G3BP1 protein binds to WASHC3 mRNA] (PMID 32406909)
- the compound promotes the reaction [G3BP1 protein binds to WDR54 mRNA] (PMID 32406909)
- the compound promotes the reaction [G3BP1 protein binds to WDR5 protein] (PMID 32406909)
- the compound promotes the reaction [G3BP1 protein binds to WDR70 mRNA] (PMID 32406909)
- the compound promotes the reaction [G3BP1 protein binds to WDR89 mRNA] (PMID 32406909)
- the compound promotes the reaction [G3BP1 protein binds to XBP1 mRNA] (PMID 32406909)
- the compound promotes the reaction [G3BP1 protein binds to XDH mRNA] (PMID 32406909)
- the compound promotes the reaction [G3BP1 protein binds to YBX1 mRNA] (PMID 32406909)
- the compound promotes the reaction [G3BP1 protein binds to YBX1 protein] (PMID 32406909)
- the compound promotes the reaction [G3BP1 protein binds to YDJC mRNA] (PMID 32406909)
- the compound promotes the reaction [G3BP1 protein binds to YEATS4 mRNA] (PMID 32406909)
- the compound promotes the reaction [G3BP1 protein binds to YJU2 mRNA] (PMID 32406909)
- the compound promotes the reaction [G3BP1 protein binds to YPEL5 mRNA] (PMID 32406909)
- the compound promotes the reaction [G3BP1 protein binds to YWHAB mRNA] (PMID 32406909)
- the compound promotes the reaction [G3BP1 protein binds to YWHAE mRNA] (PMID 32406909)
- the compound promotes the reaction [G3BP1 protein binds to ZBTB49 mRNA] (PMID 32406909)
- the compound promotes the reaction [G3BP1 protein binds to ZCCHC10 mRNA] (PMID 32406909)
- the compound promotes the reaction [G3BP1 protein binds to ZCCHC17 mRNA] (PMID 32406909)
- the compound promotes the reaction [G3BP1 protein binds to ZCCHC7 mRNA] (PMID 32406909)
- the compound promotes the reaction [G3BP1 protein binds to ZCRB1 mRNA] (PMID 32406909)
- the compound promotes the reaction [G3BP1 protein binds to ZFAND1 mRNA] (PMID 32406909)
- the compound promotes the reaction [G3BP1 protein binds to ZFAND2A mRNA] (PMID 32406909)
- the compound promotes the reaction [G3BP1 protein binds to ZFAND6 mRNA] (PMID 32406909)
- the compound promotes the reaction [G3BP1 protein binds to ZFP36 mRNA] (PMID 32406909)
- the compound promotes the reaction [G3BP1 protein binds to ZFPL1 mRNA] (PMID 32406909)
- the compound promotes the reaction [G3BP1 protein binds to ZNF165 mRNA] (PMID 32406909)
- the compound promotes the reaction [G3BP1 protein binds to ZNF17 mRNA] (PMID 32406909)
- the compound promotes the reaction [G3BP1 protein binds to ZNF185 protein] (PMID 32406909)
- the compound promotes the reaction [G3BP1 protein binds to ZNF277 mRNA] (PMID 32406909)
- the compound promotes the reaction [G3BP1 protein binds to ZNF385D mRNA] (PMID 32406909)
- the compound promotes the reaction [G3BP1 protein binds to ZNF415 mRNA] (PMID 32406909)
- the compound promotes the reaction [G3BP1 protein binds to ZNF490 mRNA] (PMID 32406909)
- the compound promotes the reaction [G3BP1 protein binds to ZNF593 mRNA] (PMID 32406909)
- the compound promotes the reaction [G3BP1 protein binds to ZNF610 mRNA] (PMID 32406909)
- the compound promotes the reaction [G3BP1 protein binds to ZNF669 mRNA] (PMID 32406909)
- the compound promotes the reaction [G3BP1 protein binds to ZNF684 mRNA] (PMID 32406909)
- the compound promotes the reaction [G3BP1 protein binds to ZNF75A mRNA] (PMID 32406909)
- the compound promotes the reaction [G3BP1 protein binds to ZNF846 mRNA] (PMID 32406909)
- the compound promotes the reaction [G3BP1 protein binds to ZWINT mRNA] (PMID 32406909)
- G3BP1 protein affects the reaction [the compound results in increased expression of HIF1A protein] (PMID 32406909)
- G3BP1 protein affects the reaction [the compound results in increased expression of HSPA1A protein] (PMID 32406909)
- Dactinomycin inhibits the reaction [the compound results in increased expression of GADD45A mRNA] (PMID 17616671)
- IKBKB protein inhibits the reaction [the compound results in increased expression of GADD45A protein] (PMID 30177839)
- TP53 protein promotes the reaction [the compound results in increased expression of GADD45A protein] (PMID 30177839)
- XPA protein affects the reaction [the compound results in increased expression of GADD45A mRNA] (PMID 18585952)
- [the compound co-treated with epigallocatechin gallate] results in increased expression of GCLC protein (PMID 29572906)
- KEAP1 protein affects the reaction [the compound results in increased expression of GCLC mRNA] (PMID 22476201)
- KEAP1 protein affects the reaction [the compound results in increased expression of GCLC protein] (PMID 22476201)
- NFE2L2 protein affects the reaction [the compound results in increased expression of GCLC mRNA] (PMID 22476201)
- NFE2L2 protein affects the reaction [the compound results in increased expression of GCLC protein] (PMID 22476201)
- [sodium the compound results in increased abundance of the compound] which results in increased expression of GCLC mRNA (PMID 32076005)
- KEAP1 protein affects the reaction [the compound results in increased expression of GCLM mRNA] (PMID 22476201)
- NFE2L2 protein affects the reaction [the compound results in increased expression of GCLM mRNA] (PMID 22476201)
- [sodium the compound results in increased abundance of the compound] which results in increased expression of GCLM mRNA (PMID 31272005, 32076005)
- [sodium the compound results in increased abundance of the compound] which results in increased expression of GGT1 mRNA (PMID 32076005)
- Buthionine Sulfoximine inhibits the reaction [the compound results in increased expression of GLRX protein] (PMID 36343453)
- [sodium the compound results in increased abundance of the compound] which results in increased expression of GLRX mRNA (PMID 32076005)
- [sodium the compound results in increased abundance of the compound] which results in decreased expression of GPR141 mRNA (PMID 38630284)
- [sodium the compound results in increased abundance of the compound] which results in increased expression of GPX2 mRNA (PMID 32076005)
- the compound promotes the reaction [SHC1 protein binds to GRB2 protein] (PMID 14674888)
- Fulvestrant inhibits the reaction [the compound results in increased expression of GREB1 mRNA] (PMID 31646340)
- [sodium the compound results in increased abundance of the compound] which results in decreased expression of GRHL1 mRNA (PMID 32076005)
- Auranofin promotes the reaction [the compound results in increased activity of GSR protein] (PMID 36343453)
- Buthionine Sulfoximine inhibits the reaction [the compound results in increased activity of GSR protein] (PMID 36343453)
- GSTO1 protein results in increased chemical synthesis of the compound (PMID 16930657)
- GSTP1 protein results in increased transport of the compound (PMID 15161912)
- [sodium the compound results in increased abundance of the compound] promotes the reaction [HBEGF protein results in increased phosphorylation of MAPK1 protein] (PMID 31616959)
- [sodium the compound results in increased abundance of the compound] promotes the reaction [HBEGF protein results in increased phosphorylation of MAPK3 protein] (PMID 31616959)
- [the compound results in decreased expression of JAG1 protein] which results in decreased expression of HES1 mRNA (PMID 18633435)
- RTKI cpd inhibits the reaction [the compound results in decreased expression of HES1 mRNA] (PMID 18633435)
- 4,6-dimorpholino-N-(4-nitrophenyl)-1,3,5-triazin-2-amine affects the reaction [SQSTM1 protein affects the reaction [the compound results in increased expression of HIF1A protein]] (PMID 38485781)
- SQSTM1 protein affects the reaction [the compound results in increased expression of HIF1A protein] (PMID 38485781)
- [sodium the compound results in increased abundance of the compound] which results in decreased expression of HMGA1 mRNA (PMID 32076005)
- 4-(4-fluorophenyl)-2-(4-hydroxyphenyl)-5-(4-pyridyl)imidazole inhibits the reaction [the compound results in increased expression of HMOX1 protein] (PMID 17196236)
- Acetylcysteine inhibits the reaction [[sodium the compound results in increased abundance of the compound] which results in increased expression of HMOX1 mRNA] (PMID 31272005)
- the compound promotes the reaction [NFE2L2 protein binds to HMOX1 enhancer] (PMID 18550526)
- epigallocatechin gallate promotes the reaction [the compound results in increased expression of HMOX1 protein] (PMID 29572906)
- KEAP1 protein affects the reaction [the compound results in increased expression of HMOX1 mRNA] (PMID 22476201)
- NFE2L2 protein affects the reaction [the compound results in increased expression of HMOX1 mRNA] (PMID 22476201)
- NFE2L2 protein affects the reaction [the compound results in increased expression of HMOX1 protein] (PMID 22476201)
- RTKI cpd inhibits the reaction [the compound results in increased expression of HMOX1 protein] (PMID 17196236)
- [sodium the compound results in increased abundance of the compound] which results in increased expression of HMOX1 mRNA (PMID 31272005, 32076005)
- U 0126 inhibits the reaction [the compound results in increased expression of HMOX1 protein] (PMID 17196236)
- [sodium the compound results in increased abundance of the compound] which results in decreased expression of HOPX mRNA (PMID 32076005)
- the compound inhibits the reaction [Fulvestrant results in increased expression of HSP90AA1 mRNA] (PMID 31646340)
- 3-(4-methylphenylsulfonyl)-2-propenenitrile inhibits the reaction [the compound results in increased expression of HSPA9 mRNA] (PMID 20199942)
- 3-(4-methylphenylsulfonyl)-2-propenenitrile inhibits the reaction [the compound results in increased expression of HSPA9 protein] (PMID 20199942)
- HSPA9 protein inhibits the reaction [the compound results in increased phosphorylation of and results in increased localization of and results in increased activity of TP53 protein] (PMID 20199942)
- RELA protein promotes the reaction [the compound results in increased expression of HSPA9 mRNA] (PMID 20199942)
- RELA protein promotes the reaction [the compound results in increased expression of HSPA9 protein] (PMID 20199942)
- [sodium the compound results in increased abundance of the compound] which results in increased expression of HTATIP2 mRNA (PMID 32076005)
- 2-(2-amino-3-methoxyphenyl)-4H-1-benzopyran-4-one affects the reaction [[the compound co-treated with tetrandrine] affects the expression of ICAM1 protein] (PMID 31934280)
- 2-(2-amino-3-methoxyphenyl)-4H-1-benzopyran-4-one inhibits the reaction [the compound results in increased expression of ICAM1 protein] (PMID 31934280)
- [the compound co-treated with tetrandrine] affects the expression of ICAM1 protein (PMID 31934280)
- [the compound co-treated with tetrandrine] results in increased expression of ICAM1 protein (PMID 31934280)
- [sodium the compound results in increased abundance of the compound] which results in decreased expression of ID1 mRNA (PMID 32076005)
- [sodium the compound results in increased abundance of the compound] which results in increased expression of ID3 mRNA (PMID 32076005)
- the compound inhibits the reaction [[IFNG protein co-treated with lipopolysaccharide, E coli O55-B5] results in increased expression of IL12A mRNA] (PMID 25680285)
- the compound inhibits the reaction [[IFNG protein co-treated with lipopolysaccharide, E coli O55-B5] results in increased expression of IL12B mRNA] (PMID 25680285)
- the compound inhibits the reaction [[IFNG protein co-treated with lipopolysaccharide, E coli O55-B5] results in increased secretion of IL12B protein] (PMID 25680285)
- the compound inhibits the reaction [[IFNG protein co-treated with lipopolysaccharide, E coli O55-B5] results in increased secretion of [IL12B protein binds to IL12A protein]] (PMID 25680285)
- Fulvestrant inhibits the reaction [the compound results in decreased expression of IGFBP1 mRNA] (PMID 31646340)
- Fulvestrant inhibits the reaction [the compound results in increased expression of IGFBP4 mRNA] (PMID 31646340)
- the compound inhibits the reaction [Fulvestrant results in increased expression of IGFBP5 mRNA] (PMID 31646340)
- the compound inhibits the reaction [4',5'-bis(1,3,2-dithioarsolan-2-yl)fluorescein binds to IKBKB protein] (PMID 10967126)
- the compound inhibits the reaction [MAP3K14 protein results in increased activity of IKBKB protein] (PMID 10967126)
- the compound promotes the reaction [IKBKB protein binds to MDM2 protein] (PMID 30177839)
- the compound promotes the reaction [TP53 protein binds to IKBKB promoter] (PMID 30177839)
- Dimercaprol inhibits the reaction [the compound inhibits the reaction [4',5'-bis(1,3,2-dithioarsolan-2-yl)fluorescein binds to IKBKB protein]] (PMID 10967126)
- IKBKB protein promotes the reaction [the compound results in increased expression of MDM2 protein] (PMID 30177839)
- IKBKB protein promotes the reaction [the compound results in increased expression of MDM2 protein modified form] (PMID 30177839)
- TP53 protein promotes the reaction [the compound results in decreased expression of IKBKB mRNA] (PMID 30177839)
- TP53 protein promotes the reaction [the compound results in decreased expression of IKBKB protein] (PMID 30177839)
- Unithiol inhibits the reaction [the compound inhibits the reaction [4',5'-bis(1,3,2-dithioarsolan-2-yl)fluorescein binds to IKBKB protein]] (PMID 10967126)
- [sodium the compound results in increased abundance of the compound] which results in decreased expression of IKZF2 mRNA (PMID 32076005)
- the compound inhibits the reaction [lipopolysaccharide, E coli O55-B5 results in increased expression of IL12A mRNA] (PMID 25680285)
- the compound inhibits the reaction [lipopolysaccharide, E coli O55-B5 results in increased secretion of [IL12B protein binds to IL12A protein]] (PMID 25680285)
- NFE2L2 mutant form inhibits the reaction [the compound inhibits the reaction [lipopolysaccharide, E coli O55-B5 results in increased expression of IL12A mRNA]] (PMID 25680285)
- NFE2L2 mutant form inhibits the reaction [the compound inhibits the reaction [lipopolysaccharide, E coli O55-B5 results in increased secretion of [IL12B protein binds to IL12A protein]]] (PMID 25680285)
- the compound inhibits the reaction [lipopolysaccharide, E coli O55-B5 results in increased expression of IL12B mRNA] (PMID 25680285)
- the compound inhibits the reaction [lipopolysaccharide, E coli O55-B5 results in increased secretion of IL12B protein] (PMID 25680285)
- the compound inhibits the reaction [lipopolysaccharide, E coli O55-B5 results in increased secretion of [IL23A protein binds to IL12B protein]] (PMID 25680285)
- NFE2L2 mutant form inhibits the reaction [the compound inhibits the reaction [lipopolysaccharide, E coli O55-B5 results in increased expression of IL12B mRNA]] (PMID 25680285)
- the compound results in increased expression of and results in increased secretion of IL18 protein (PMID 36343453)
- caffeic acid phenethyl ester inhibits the reaction [the compound results in decreased expression of IL18 mRNA] (PMID 16085347)
- Melatonin inhibits the reaction [the compound results in increased expression of and results in increased secretion of IL18 protein] (PMID 36343453)
- ruscogenin inhibits the reaction [the compound results in increased expression of and results in increased secretion of IL18 protein] (PMID 36343453)
- caffeic acid phenethyl ester inhibits the reaction [the compound results in decreased expression of IL1A mRNA] (PMID 16085347)
- the compound results in increased expression of and results in increased secretion of IL1B protein (PMID 36343453)
- Melatonin inhibits the reaction [the compound results in increased expression of and results in increased secretion of IL1B protein] (PMID 36343453)
- ruscogenin inhibits the reaction [the compound results in increased expression of and results in increased secretion of IL1B protein] (PMID 36343453)
- [sodium the compound results in increased abundance of the compound] which results in decreased expression of IL1RN mRNA (PMID 32076005)
- caffeic acid phenethyl ester inhibits the reaction [the compound results in decreased expression of IL2 mRNA] (PMID 16085347)
- IL6 protein affects the reaction [[sodium the compound results in increased abundance of the compound] which results in increased expression of MIR21 mRNA] (PMID 24004609)
- IL6 protein affects the reaction [[sodium the compound results in increased abundance of the compound] which results in increased expression of VIM protein] (PMID 24004609)
- IL6 protein affects the reaction [[sodium the compound results in increased abundance of the compound] which results in increased phosphorylation of STAT3 protein] (PMID 24004609)
- [sodium the compound results in increased abundance of the compound] inhibits the reaction [Glucose results in increased secretion of INS protein] (PMID 31555879)
- [sodium the compound results in increased abundance of the compound] which results in decreased expression of IRF6 mRNA (PMID 32076005)
- Fulvestrant inhibits the reaction [the compound results in increased expression of IRS1 mRNA] (PMID 31646340)
- JAG1 protein inhibits the reaction [the compound results in decreased expression of IVL mRNA] (PMID 18633435)
- RTKI cpd inhibits the reaction [the compound results in decreased expression of IVL mRNA] (PMID 18633435)
- [sodium the compound results in increased abundance of the compound] which results in decreased expression of IVL mRNA (PMID 32076005)
- JAG1 protein inhibits the reaction [the compound results in decreased expression of KRT10 mRNA] (PMID 18633435)
- RTKI cpd inhibits the reaction [the compound results in decreased expression of JAG1 mRNA] (PMID 18633435)
- RTKI cpd inhibits the reaction [the compound results in decreased expression of JAG1 protein] (PMID 18633435)
- [sodium the compound results in increased abundance of the compound] which results in increased expression of JMY mRNA (PMID 38630284)
- Acetylcysteine inhibits the reaction [the compound results in increased expression of JUN protein] (PMID 22260869)
- caffeic acid phenethyl ester inhibits the reaction [the compound results in increased expression of JUN mRNA] (PMID 16085347)
- epigallocatechin gallate promotes the reaction [the compound results in increased expression of KEAP1 mRNA] (PMID 29572906)
- KEAP1 protein affects the reaction [the compound results in decreased expression of NFE2L1 mRNA] (PMID 22476201)
- KEAP1 protein affects the reaction [the compound results in increased expression of NFE2L1 protein] (PMID 22476201)
- KEAP1 protein affects the reaction [the compound results in increased expression of NFE2L2 mRNA] (PMID 22476201)
- KEAP1 protein affects the reaction [the compound results in increased expression of NFE2L2 protein] (PMID 22476201)
- KEAP1 protein affects the reaction [the compound results in increased expression of NQO1 mRNA] (PMID 22476201)
- KEAP1 protein affects the reaction [the compound results in increased expression of SRXN1 mRNA] (PMID 22476201)
- KEAP1 protein affects the susceptibility to the compound (PMID 22476201)
- NFE2L2 protein inhibits the reaction [the compound results in increased expression of KEAP1 mRNA] (PMID 22476201)
- NFE2L2 protein inhibits the reaction [the compound results in increased expression of KEAP1 protein] (PMID 22476201)
- NFE2L2 protein promotes the reaction [the compound results in decreased expression of KEAP1 mRNA] (PMID 22476201)
- NFE2L2 protein promotes the reaction [the compound results in decreased expression of KEAP1 protein] (PMID 22476201)
- [sodium the compound results in increased abundance of the compound] which results in decreased expression of KLF5 mRNA (PMID 32076005)
- the compound inhibits the reaction [Fulvestrant results in decreased expression of KLK3 mRNA] (PMID 31646340)
- Decitabine inhibits the reaction [the compound results in increased expression of KRAS protein] (PMID 24704393)
- MIRLET7C mRNA inhibits the reaction [the compound results in increased expression of KRAS protein] (PMID 24704393)
- 2-tert-butyl-9-fluoro-3,6-dihydro-7H-benz(h)imidazo(4,5-f)isoquinoline-7-one promotes the reaction [[sodium the compound results in increased abundance of the compound] which results in decreased expression of KRT1 mRNA] (PMID 32076005)
- Hydrocortisone inhibits the reaction [[sodium the compound results in increased abundance of the compound] which results in decreased expression of KRT1 mRNA] (PMID 32076005)
- [sodium the compound results in increased abundance of the compound] which results in decreased expression of KRT1 mRNA (PMID 32076005)
- U 0126 inhibits the reaction [[sodium the compound results in increased abundance of the compound] which results in decreased expression of KRT1 mRNA] (PMID 32076005)
- 2-tert-butyl-9-fluoro-3,6-dihydro-7H-benz(h)imidazo(4,5-f)isoquinoline-7-one promotes the reaction [[sodium the compound results in increased abundance of the compound] which results in decreased expression of KRT10 mRNA] (PMID 32076005)
- Hydrocortisone inhibits the reaction [[sodium the compound results in increased abundance of the compound] which results in decreased expression of KRT10 mRNA] (PMID 32076005)
- RTKI cpd inhibits the reaction [the compound results in decreased expression of KRT10 mRNA] (PMID 18633435)
- RTKI cpd inhibits the reaction [the compound results in decreased expression of KRT10 protein] (PMID 18633435)
- [sodium the compound results in increased abundance of the compound] which results in decreased expression of KRT10 mRNA (PMID 32076005)
- U 0126 inhibits the reaction [[sodium the compound results in increased abundance of the compound] which results in decreased expression of KRT10 mRNA] (PMID 32076005)
- MIRLET7C mRNA inhibits the reaction [the compound results in increased expression of KRT5 mRNA] (PMID 24704393)
- [sodium the compound results in increased abundance of the compound] which results in decreased expression of LAMP1 protein (PMID 31781319)
- [sodium the compound results in increased abundance of the compound] which results in decreased expression of LAMP2 protein (PMID 31781319)
- SQSTM1 protein affects the reaction [the compound results in increased expression of LDHA protein] (PMID 38485781)
- the compound inhibits the reaction [Fulvestrant results in increased expression of LGALS1 mRNA] (PMID 31646340)
- Acetylcysteine inhibits the reaction [the compound results in increased expression of LINC-ROR mRNA] (PMID 32030632)
- NFE2L2 protein inhibits the reaction [the compound results in increased expression of LINC-ROR mRNA] (PMID 32030632)
- [sodium the compound results in increased abundance of the compound] which results in decreased expression of LORICRIN mRNA (PMID 32076005)
- the compound inhibits the reaction [Fulvestrant results in decreased expression of LTBP1 mRNA] (PMID 31646340)
- XPA protein affects the reaction [the compound results in increased expression of LTBR mRNA] (PMID 18585952)
- Fulvestrant inhibits the reaction [the compound results in decreased expression of LTF mRNA] (PMID 31646340)
- Fulvestrant inhibits the reaction [the compound results in increased expression of MAFF mRNA] (PMID 31646340)
- [sodium the compound results in increased abundance of the compound] which results in increased expression of MALAT1 mRNA (PMID 31513886)
- [sodium the compound results in increased abundance of the compound] which results in increased lipidation of MAP1LC3A protein (PMID 31781319)
- the compound results in increased expression of and results in increased lipidation of MAP1LC3B protein (PMID 33097607)
- 1-methylpropyl-2-imidazolyl disulfide promotes the reaction [the compound results in increased phosphorylation of MAPK1 protein] (PMID 36343453)
- 2-(2-amino-3-methoxyphenyl)-4H-1-benzopyran-4-one inhibits the reaction [the compound results in increased phosphorylation of and results in increased activity of MAPK1 protein] (PMID 16008523)
- 2-tert-butylhydroquinone inhibits the reaction [the compound results in increased phosphorylation of MAPK1 protein] (PMID 36343453)
- [the compound co-treated with tetrandrine] results in increased phosphorylation of MAPK1 protein (PMID 31934280)
- the compound promotes the reaction [tetrandrine results in increased phosphorylation of MAPK1 protein] (PMID 31934280)
- the compound results in increased phosphorylation of and results in increased activity of MAPK1 protein (PMID 16008523)
- Auranofin promotes the reaction [the compound results in increased phosphorylation of MAPK1 protein] (PMID 36343453)
- Buthionine Sulfoximine promotes the reaction [the compound results in increased phosphorylation of MAPK1 protein] (PMID 36343453)
- Melatonin inhibits the reaction [the compound results in increased phosphorylation of MAPK1 protein] (PMID 36343453)
- RELA mutant form inhibits the reaction [the compound results in increased phosphorylation of MAPK1 protein] (PMID 22387281)
- RTKI cpd inhibits the reaction [the compound results in increased activity of MAPK1 protein] (PMID 14674888)
- ruscogenin inhibits the reaction [the compound results in increased phosphorylation of MAPK1 protein] (PMID 36343453)
- [sodium the compound results in increased abundance of the compound] which results in increased phosphorylation of MAPK1 protein (PMID 32076005)
- Suramin inhibits the reaction [the compound results in increased activity of MAPK1 protein] (PMID 14674888)
- tetrandrine promotes the reaction [the compound results in increased phosphorylation of MAPK1 protein] (PMID 31934280)
- SET protein alternative form affects the reaction [the compound results in increased phosphorylation of MAPK14 protein] (PMID 36534342)
- 1-methylpropyl-2-imidazolyl disulfide promotes the reaction [the compound results in increased phosphorylation of MAPK3 protein] (PMID 36343453)
- 2-(2-amino-3-methoxyphenyl)-4H-1-benzopyran-4-one inhibits the reaction [the compound results in increased phosphorylation of and results in increased activity of MAPK3 protein] (PMID 16008523)
- 2-tert-butylhydroquinone inhibits the reaction [the compound results in increased phosphorylation of MAPK3 protein] (PMID 36343453)
- [the compound co-treated with tetrandrine] results in increased phosphorylation of MAPK3 protein (PMID 31934280)
- the compound promotes the reaction [tetrandrine results in increased phosphorylation of MAPK3 protein] (PMID 31934280)
- the compound results in increased phosphorylation of and results in increased activity of MAPK3 protein (PMID 16008523)
- Auranofin promotes the reaction [the compound results in increased phosphorylation of MAPK3 protein] (PMID 36343453)
- Buthionine Sulfoximine promotes the reaction [the compound results in increased phosphorylation of MAPK3 protein] (PMID 36343453)
- Melatonin inhibits the reaction [the compound results in increased phosphorylation of MAPK3 protein] (PMID 36343453)
- RELA mutant form inhibits the reaction [the compound results in increased phosphorylation of MAPK3 protein] (PMID 22387281)
- RTKI cpd inhibits the reaction [the compound results in increased activity of MAPK3 protein] (PMID 14674888)
- ruscogenin inhibits the reaction [the compound results in increased phosphorylation of MAPK3 protein] (PMID 36343453)
- [sodium the compound results in increased abundance of the compound] which results in increased phosphorylation of MAPK3 protein (PMID 32076005)
- Suramin inhibits the reaction [the compound results in increased activity of MAPK3 protein] (PMID 14674888)
- tetrandrine promotes the reaction [the compound results in increased phosphorylation of MAPK3 protein] (PMID 31934280)
- 1-methylpropyl-2-imidazolyl disulfide promotes the reaction [the compound results in increased phosphorylation of MAPK8 protein] (PMID 36343453)
- Auranofin promotes the reaction [the compound results in increased phosphorylation of MAPK8 protein] (PMID 36343453)
- Buthionine Sulfoximine promotes the reaction [the compound results in increased phosphorylation of MAPK8 protein] (PMID 36343453)
- Melatonin inhibits the reaction [the compound results in increased phosphorylation of MAPK8 protein] (PMID 36343453)

Compound: arsenite (MeSH C015001)
